SynGO synapse annotation of Ywhah
Organism: Rattus norvegicus
Type: Gene Ontology causal activity model
Rationale: From Results section: The 1.0/1.3 M sucrose interface consists primarily of synaptic plasma membranes with a portion of their postsynaptic membrane and postsynaptic density attached. (...) Using the anti-14-3-3 antiserum as a probe, the immunoreactivity was most concentrated in the M1.0 and synaptic plasma membrane fractions. To characterise further the location of the 14-3-3 in the synaptic membrane preparation, the iodonitrotetrazolium-treated membranes were extracted with 0.2% Triton X-100, and the Triton-soluble and -insoluble components were separated by centrifugation through a layer of 1 M sucrose. (...) The ß/ζ isoforms appeared to be quantitatively solubilised by the treatment, whereas the isoforms γ, ε, and η were present in each of the three fractions at similar concentrations . This suggests that some of the γ, ε, and η isoforms may be associated with postsynaptic densities.. Experimental description: From methods section: Brains from adult Sprague-Dawley rats were subfractionated according to a slight modification of the method of Weinberger and Rostas (1986).
Gene products: Ywhah

Annotated activities:
1. activity of Ywhah [cell fractionation, immunodetection assay, qualitative western immunoblotting: PMID 7964746]
   occurs in: synapse (part of brain) [PMID 7964746]